Clinical Importance of Potential Genetic Determinants Affecting Propofol Pharmacokinetics and Pharmacodynamics
Clinical Importance of Potential Genetic Determinants Affecting Propofol Pharmacokinetics and Pharmacodynamics. Ivana Budic, et al. Front Med (Lausanne). 2022;9:809393. PMC8918542, F1

Metabolic pathway of propofol.

Text mining of the figure suggests these Homo sapiens genes: UGT1A9, CYP2B6, CYP2C9, SULT1A1
